Reaction: ATP + Sedoheptulose <-> ADP + Sedoheptulose 7-phosphate (SABIO-RK)

Mus musculus: sedoheptulokinase (EC 2.7.1.14), Shpk (Q9D5J6). Source: Characterization of mammalian sedoheptulokinase and mechanism of formation of erythritol in sedoheptulokinase deficiency (PMID 18775706).
  - ATP + Sedoheptulose => Sedoheptulose 7-phosphate + ADP; tissue liver; recombinant; pH 7.4, 30 °C; Vmax 0.002133 ± 5e-05 mol s^-1 g^-1, Km(Sedoheptulose) 0.00019 ± 1.5e-05 M, concentration(ATP) 0.001 M, concentration(unknown compound) 0.00025 mg/ml, kcat 115 s^-1, kcat/Km(Sedoheptulose) 6e+05 M^-1 s^-1, concentration(Sedoheptulose) 0 to 0.005 M